Pathway figure: Augmenting Azoles with Drug Synergy to Expand the Antifungal Toolbox
Paper: Augmenting Azoles with Drug Synergy to Expand the Antifungal Toolbox. Aidan Kane, et al. Pharmaceuticals (Basel). 2022 Apr;15(4):482. PMC9027798, F2
Possible Homo sapiens genes, matched automatically to the figure's text: KCNH2, CUZD1, PTPN5, HMGB1, HMGB1P5, HMGB2, POMC

Caption: Proposed mechanism of synergy between azoles and inhibitors that operate on the ergosterol biosynthesis and mevalonate pathways. In fungi, the synthesis of ergosterol occurs primarily in the endoplasmic reticulum, with the final product packaged into vesicles to be incorporated into the membrane []. Azole drugs inhibit Erg11, preventing lanosterol from being converted into dimethyltrienol and leading to the build-up of toxic methyl sterols. These are incorporated into the membrane instead of mature ergosterol, causing a loss of membrane structure and an inability to divide and resulting in the fungistatic arrest of growth []. Synergistic inhibitors co-operate at points up- and down-stream of Erg11, increasing the generation of toxic ergosterol precursors and other terpene-derived metabolites. The mevalonate pathway, upstream from the ergosterol biosynthesis pathway, is responsible for the biosynthesis of squalene, a precursor to all fungal membrane sterols. Statins like atorvastatin inhibit the HMG-CoA reductases Hmg1 and Hmg2, which are responsible for the production of mevalonate from HMG-CoA []. Further downstream, bisphosphonates like zoledronate inhibit farnesyl pyrophosphate synthase, or Erg20, which catalyses the production of farnesyl pyrophosphate from dimethylallyl pyrophosphate []. In the ergosterol biosynthesis pathway, squalene is converted into squalene epoxide by Erg1, a squalene epoxidase, which can be inhibited by allylamines like terbinafine []. Downstream from Erg11, dimethyltrienol is converted again into dimethylzymosterol by Erg24, a sterol reductase that is inhibited by morpholine antifungals such as amorolfine [,]. The resulting destabilisation of the cell membrane means synergy can often produce a fungicidal effect in the pathogen.
